SKA2 (spindle and kinetochore associated complex subunit 2)
Signalling relations curated in SPIKE. Organism: Homo sapiens.

- Interacts with: SKA1 [PMID 17093495]